SMRT-SKIP-CBF1 complex
Homo sapiens, CORUM

CIR seems to tether SKIP to SMRT.

Functions: nucleus; regulation of DNA-templated transcription; protein targeting; intracellular protein transport; Notch signaling pathway; protein transport; regulation of RNA biosynthetic process
Purification: imaging technique
Reference: PMID 11509665

Subunits (3):
- NCOR2 (nuclear receptor corepressor 2): Nuclear receptor corepressor 2
- RBPJ (recombination signal binding protein for immunoglobulin kappa J region): Recombining binding protein suppressor of hairless
- SNW1 (SNW domain containing 1): SNW domain-containing protein 1
